Pathway figure: Two proposed biosynthetic pathways to (+)-versicolamide B
Paper: Asymmetric Total Syntheses of (+)- and (−)-Versicolamide B and Biosynthetic Implications. Kenneth A. Miller, et al. Nat Chem. ;1(1):63-68. PMC2840645, Figure 2

Caption: Two proposed biosynthetic pathways to (+)-versicolamide B. One pathway is oxidation of notoamide E (11) to the corresponding azadiene 12 followed by IMDA and indole oxidation (top pathway). Alternatively, indole oxidation could occur first to give oxindole 14 followed by a subsequent oxidation to provide the azadiene 15 and IMDA (bottom pathway).
